pectolinarigenin
Homo sapiens, Comparative Toxicogenomics Database, MeSH C528671

Pectolinarigenin results in increased expression of protein:
- CDKN1A, H2AX, SQSTM1, TP53, TP53BP1 (PMID 37393350)

Pectolinarigenin binds to protein:
- UGT1A1, UGT1A3, UGT1A9 (PMID 37797876)

Pectolinarigenin results in increased phosphorylation of protein:
- ATM (PMID 37393350)

Pectolinarigenin results in increased lipidation of protein:
- MAP1LC3B (PMID 37393350)

Pectolinarigenin results in decreased expression of protein:
- MKI67 (PMID 37393350)

Interactions in context:
- TOP2A protein affects the reaction [pectolinarigenin results in increased phosphorylation of ATM protein] (PMID 37393350)
- TOP2A protein affects the reaction [pectolinarigenin results in increased expression of CDKN1A protein] (PMID 37393350)
- TOP2A protein affects the reaction [pectolinarigenin results in increased expression of H2AX protein] (PMID 37393350)
- Chloroquine promotes the reaction [pectolinarigenin results in increased lipidation of MAP1LC3B protein] (PMID 37393350)
- pectolinarigenin promotes the reaction [Chloroquine results in increased lipidation of MAP1LC3B protein] (PMID 37393350)
- TOP2A protein affects the reaction [pectolinarigenin results in increased lipidation of MAP1LC3B protein] (PMID 37393350)
- Chloroquine promotes the reaction [pectolinarigenin results in increased expression of SQSTM1 protein] (PMID 37393350)
- pectolinarigenin promotes the reaction [Chloroquine results in increased expression of SQSTM1 protein] (PMID 37393350)
- pectolinarigenin binds to and results in increased expression of TOP2A protein (PMID 37393350)
- TOP2A protein affects the reaction [pectolinarigenin results in increased expression of TP53 protein] (PMID 37393350)
- UGT1A1 protein results in increased glucuronidation of pectolinarigenin (PMID 37797876)
- UGT1A10 protein results in increased glucuronidation of pectolinarigenin (PMID 37797876)
- UGT1A3 protein results in increased glucuronidation of pectolinarigenin (PMID 37797876)
- UGT1A7 protein results in increased glucuronidation of pectolinarigenin (PMID 37797876)
- UGT1A8 protein results in increased glucuronidation of pectolinarigenin (PMID 37797876)
- UGT1A9 protein results in increased glucuronidation of pectolinarigenin (PMID 37797876)
- UGT2B17 protein results in increased glucuronidation of pectolinarigenin (PMID 37797876)

Effects on cell and tissue processes:
- pectolinarigenin results in increased autophagosome, in Urinary Bladder, Cell Line, Tumor (PMID 37393350)
- [pectolinarigenin results in increased autophagy] which results in increased autophagosome, in Urinary Bladder, Cell Line, Tumor (PMID 37393350)
- pectolinarigenin results in increased autophagy, in Urinary Bladder, Cell Line, Tumor (PMID 37393350)
- pectolinarigenin results in decreased cell growth, in Urinary Bladder, Cell Line, Tumor (PMID 37393350)
- pectolinarigenin results in decreased cell population proliferation, in Urinary Bladder, Cell Line, Tumor (PMID 37393350)
- TOP2A protein affects the reaction [pectolinarigenin results in decreased cell population proliferation], in Urinary Bladder, Cell Line, Tumor (PMID 37393350)
- ATG7 protein affects the reaction [pectolinarigenin results in decreased cellular metabolic process], in Urinary Bladder, Cell Line, Tumor (PMID 37393350)
- Doxorubicin inhibits the reaction [pectolinarigenin results in decreased cellular metabolic process], in Urinary Bladder, Cell Line, Tumor (PMID 37393350)
- Gemcitabine promotes the reaction [pectolinarigenin results in decreased cellular metabolic process], in Urinary Bladder, Cell Line, Tumor (PMID 37393350)
- pectolinarigenin results in decreased cellular metabolic process, in Urinary Bladder, Cell Line, Tumor (PMID 37393350)
- ATG7 protein affects the reaction [pectolinarigenin results in increased DNA catabolic process, endonucleolytic], in Urinary Bladder, Cell Line, Tumor (PMID 37393350)
- pectolinarigenin results in increased DNA catabolic process, endonucleolytic, in Urinary Bladder, Cell Line, Tumor (PMID 37393350)
- [pectolinarigenin results in increased DNA catabolic process, endonucleolytic] which results in increased expression of H2AX protein, in Urinary Bladder, Cell Line, Tumor (PMID 37393350)
- TOP2A protein affects the reaction [pectolinarigenin results in increased DNA catabolic process, endonucleolytic], in Urinary Bladder, Cell Line, Tumor (PMID 37393350)
- [pectolinarigenin results in increased mitotic cell cycle process] which results in increased G2/M transition of mitotic cell cycle, in Urinary Bladder, Cell Line, Tumor (PMID 37393350)
- TOP2A protein affects the reaction [[pectolinarigenin results in increased mitotic cell cycle process] which results in increased G2/M transition of mitotic cell cycle], in Urinary Bladder, Cell Line, Tumor (PMID 37393350)
- TP53 protein affects the reaction [[pectolinarigenin results in increased mitotic cell cycle process] which results in increased G2/M transition of mitotic cell cycle], in Urinary Bladder, Cell Line, Tumor (PMID 37393350)
- pectolinarigenin results in increased mitotic cell cycle process, in Urinary Bladder, Cell Line, Tumor (PMID 37393350)
- [amentoflavone results in decreased xenobiotic glucuronidation] which results in decreased glucuronidation of pectolinarigenin, in Microsomes, Liver (PMID 37797876)
- [amentoflavone results in decreased xenobiotic glucuronidation] which results in decreased glucuronidation of pectolinarigenin, in Intestines, Microsomes (PMID 37797876)
- [magnolol results in decreased xenobiotic glucuronidation] which results in decreased glucuronidation of pectolinarigenin, in Microsomes, Liver (PMID 37797876)
- [magnolol results in decreased xenobiotic glucuronidation] which results in decreased glucuronidation of pectolinarigenin, in Intestines, Microsomes (PMID 37797876)
- [nilotinib results in decreased xenobiotic glucuronidation] which results in decreased glucuronidation of pectolinarigenin, in Microsomes, Liver (PMID 37797876)
- [nilotinib results in decreased xenobiotic glucuronidation] which results in decreased glucuronidation of pectolinarigenin, in Intestines, Microsomes (PMID 37797876)
- [schizandrin A results in decreased xenobiotic glucuronidation] which results in decreased glucuronidation of pectolinarigenin, in Microsomes, Liver (PMID 37797876)
- [schizandrin A results in decreased xenobiotic glucuronidation] which results in decreased glucuronidation of pectolinarigenin, in Intestines, Microsomes (PMID 37797876)
